Compound: Phosphodimethylethanolamine
KEGG compound C13482

Properties
  Formula: C4H12NO4P
  Exact mass: 169.0504
  Mol weight: 169.12

Reactions
  S-Adenosyl-L-methionine + N-Methylethanolamine phosphate <=> S-Adenosyl-L-homocysteine + Phosphodimethylethanolamine (R06868, EC 2.1.1.103)
  S-Adenosyl-L-methionine + Phosphodimethylethanolamine <=> S-Adenosyl-L-homocysteine + Choline phosphate (R06869, EC 2.1.1.103)

Pathways
  Glycerophospholipid metabolism (map00564)

Cross-references
  PubChem: 586220
  NIKKAJI: J8.863C
